# Large neutral amino acids transporter small subunit 2 (gene SLC7A8, UniProt Q9UHI5, HMDBP02392, locus 14q11.2); also called L-type amino acid transporter 2, Solute carrier family 7 member 8, hLAT2

Organism: Homo sapiens
Type: transporter
Location: Cytoplasm; Basolateral cell membrane; Multi- pass membrane protein
General function: Involved in transport
Specific function: Sodium-independent, high-affinity transport of small and large neutral amino acids such as alanine, serine, threonine, cysteine, phenylalanine, tyrosine, leucine, arginine and tryptophan, when associated with SLC3A2/4F2hc. Acts as an amino acid exchanger. Has higher affinity for L-phenylalanine than LAT1 but lower affinity for glutamine and serine. L-alanine is transported at physiological concentrations. Plays a role in basolateral (re)absorption of neutral amino acids. Involved in the uptake of methylmercury (MeHg) when administered as the L-cysteine or D,L-homocysteine complexes, and hence plays a role in metal ion homeostasis and toxicity. Involved in the cellular activity of small molecular weight nitrosothiols, via the stereoselective transport of L-nitrosocysteine (L-CNSO) across the transmembrane. Plays an essential role in the reabsorption of neutral amino acids from the epithelial cells to the bloodstream in the kidney
Domains: AA_permease (PF00324)

## Pathways
Amiloride Action Pathway (SMP00133); Bendroflumethiazide Action Pathway (SMP00090); Blue diaper syndrome (SMP00583); Bumetanide Action Pathway (SMP00088); Chlorothiazide Action Pathway (SMP00078); Chlorthalidone Action Pathway (SMP00122); Cyclothiazide Action Pathway (SMP00103); Cystinuria (SMP00723); Eplerenone Action Pathway (SMP00135); Ethacrynic Acid Action Pathway (SMP00097); Furosemide Action Pathway (SMP00115); Glucose Transporter Defect (SGLT2) (SMP00184); Hartnup Disorder (SMP00189); Hydrochlorothiazide Action Pathway (SMP00100); Hydroflumethiazide Action Pathway (SMP00108); Iminoglycinuria (SMP00193); Indapamide Action Pathway (SMP00110); Kidney Function (SMP00483); Lysinuric Protein Intolerance (SMP00197); Lysinuric protein intolerance (LPI) (SMP00585); Methyclothiazide Action Pathway (SMP00081); Metolazone Action Pathway (SMP00105); Polythiazide Action Pathway (SMP00080); Quinethazone Action Pathway (SMP00091); Spironolactone Action Pathway (SMP00134); Torsemide Action Pathway (SMP00118); Triamterene Action Pathway (SMP00132); Trichlormethiazide Action Pathway (SMP00121)

## Associated metabolites
Sodium; L-Phenylalanine (PMID 12101005, 10574970, 12930836, 9349567, 12498902); L-Glutamine (PMID 16249471, 16308696, 17273864, 17504263, 16785209); L-Cysteine; L-Alanine (PMID 17504263); L-Leucine

## Gene Ontology
Component: cell part; integral to membrane; intrinsic to membrane; membrane part; membrane
Function: active transmembrane transporter activity; amine transmembrane transporter activity; amino acid transmembrane transporter activity; transmembrane transporter activity; transporter activity
Process: amine transport; amino acid transport; transmembrane transport; transport; establishment of localization

## References
PMID 14702039, PMID 15489334, PMID 10391915, PMID 10574970, PMID 10080183, PMID 15918515, PMID 11311135, PMID 12117417, PMID 12716892, PMID 15081149, PMID 16027961, PMID 15769744